Target: NGLY1
Organism: Homo sapiens
Identifier: Q96IV0
Protein name: Peptide-N(4)-(N-acetyl-beta-glucosaminyl)asparagine amidase

Regulation collected from pathway and interaction resources:
VCP (Transitional endoplasmic reticulum ATPase) activates NGLY1 [HINT, SIGNOR; PMID 15362974, 16807242, 20414249, 22119785, 35271311]
UBXN1 (UBX domain-containing protein 1) activates NGLY1 [SIGNOR; PMID 15362974]
E2F4 (Transcription factor E2F4) regulates transcription of NGLY1 [HTRIdb; PMID 17531812]
Binding partners, no direction known: GUCD1 [HuRI, IntAct; PMID 25416956, 31515488]; RAD23A [HINT, HuRI, IntAct; PMID 22575648, 25416956, 31515488, 32296183]; TRAFD1 [HuRI, IntAct; PMID 25416956, 31515488, 32296183]; TRIM54 [HuRI, IntAct; PMID 25416956, 31515488, 32296183]; UBQLN1 [HuRI, IntAct; PMID 25416956, 31515488, 32296183]; UBXN2B [HuRI, IntAct; PMID 25416956, 31515488, 32296183]

Intercellular roles and location: intracellular, transmembrane, transmembrane predicted